IL6:sIL6R Trans-signaling pathway (Human)
GO-CAM causal activity model. Organism: Homo sapiens.
Gene products: IL6, IL6R, IL6ST, JAK1, SOCS3, STAT3

Activities:
1. cytokine activity, enabled by IL6 [direct assay: PMID 12829785]
   input: IL6R [PMID 27893700]
   occurs in: extracellular region [PMID 27893700]
   part of: interleukin-6-mediated signaling pathway [PMID 12829785]
   directly positively regulates (+) step 2 (IL6R interleukin-6 receptor activity) [sequence similarity: PMID 27893700]
2. interleukin-6 receptor activity, enabled by IL6R [direct assay: PMID 12829785]
   input: IL6ST [PMID 12433365]
   occurs in: extracellular region [PMID 21990364]
   part of: interleukin-6-mediated signaling pathway [PMID 12829785]
   directly positively regulates (+) step 3 (IL6ST coreceptor activity) [direct assay: PMID 21990364]
3. coreceptor activity, enabled by IL6ST [direct assay: PMID 12829785]
   input: JAK1 [PMID 12433365]
   occurs in: plasma membrane [PMID 19915009]
   part of: interleukin-6-mediated signaling pathway [PMID 12829785]
   directly positively regulates (+) step 4 (JAK1 protein tyrosine kinase activity) [direct assay: PMID 21990364]
4. protein tyrosine kinase activity, enabled by JAK1 [direct assay: PMID 8272873]
   input: STAT3 [PMID 8272873]
   occurs in: cytoplasmic side of plasma membrane [PMID 8272873]
   part of: cell surface receptor signaling pathway via JAK-STAT (part of interleukin-6-mediated signaling pathway) [PMID 8272873]
   directly positively regulates (+) step 5 (STAT3 DNA-binding transcription factor activity) [direct assay: PMID 8272873]
5. DNA-binding transcription factor activity, enabled by STAT3 [direct assay: PMID 17344214]
   input: SOCS3 [PMID 10359822]
   occurs in: nucleus [PMID 17344214]
   part of: cell surface receptor signaling pathway via JAK-STAT (part of interleukin-6-mediated signaling pathway) [PMID 8272873]
   indirectly positively regulates (+) step 6 (SOCS3 protein kinase inhibitor activity) [sequence similarity: PMID 10359822]
6. protein kinase inhibitor activity, enabled by SOCS3 [direct assay: PMID 9727029]
   input: JAK1 [PMID 12754505]
   occurs in: cytoplasmic side of plasma membrane [PMID 9727029]
   part of: cell surface receptor signaling pathway via JAK-STAT (part of interleukin-6-mediated signaling pathway) [PMID 12754505]
   directly negatively regulates (-) step 4 (JAK1 protein tyrosine kinase activity) [direct assay, sequence similarity: PMID 12754505, PMID 9727029]